Reaction: 3beta-hydroxy-4beta-hydroxymethyl-4alpha-methylsteroid,NADH:oxygen oxidoreductase
KEGG reaction R12358

Equation
3beta-Hydroxy-4beta-hydroxymethyl-4alpha-methylsteroid + NADH + H+ + Oxygen <=> 3beta-Hydroxy-4beta-formyl-4alpha-methylsteroid + NAD+ + 2 H2O

Compounds
H2O (C00001, H2O)
NAD+ (C00003, C21H28N7O14P2)
NADH (C00004, C21H29N7O14P2)
Oxygen (C00007, O2)
H+ (C00080, H)
3beta-Hydroxy-4beta-hydroxymethyl-4alpha-methylsteroid (C22104, C21H36O2)
3beta-Hydroxy-4beta-formyl-4alpha-methylsteroid (C22105, C21H34O2)

Substrate-product pairs
3beta-Hydroxy-4beta-hydroxymethyl-4alpha-methylsteroid / 3beta-Hydroxy-4beta-formyl-4alpha-methylsteroid (RC00893)

Enzymes
4beta-methylsterol monooxygenase (EC 1.14.13.246)

Comment
the second step of three-step reaction (see R12360, R12357+R12358+R12359)

Cross-references
RHEA: 60059
